EC 4.1.1.15: glutamate decarboxylase (BRENDA) (part 2 of 9)
Reaction: L-glutamate = 4-aminobutanoate + CO2

Tsuchiya, K.; Nishimura, K.; Iwahara, M. Purification and characterization of glutamate decarboxylase from Aspergillus oryzae (2003), Food Sci. Technol. Res., 9, 283-287.
Organisms: Aspergillus oryzae
Substrates and products: L-Glu -> 4-Aminobutanoate + CO2
KM: 13 mM for L-Glu
Source tissue: mycelium
Subunits: hexamer (6 * 48000, SDS-PAGE)
Molecular weight: 48000 Da (6 * 48000, SDS-PAGE); 300000 Da (gel filtration)
pH optimum: 5.5
Temperature optimum: 60 °C
Thermal stability: 40 °C (stable up to)
Names used: GAD

Kanaani, J.; Lissin, D.; Kash, S.F.; Baekkeskov, S. The hydrophilic isoform of glutamate decarboxylase, GAD67, is targeted to membranes and nerve terminals independent of dimerization with the hydrophobic membrane-anchored isoform, GAD65 (1999), J. Biol. Chem., 274, 37200-37209.
Organisms: Rattus norvegicus
Localisation: axon; membrane (three distinct moieties of glutamate decarboxylase localize to membrane compartments, an amphiphilic GAD65 homodimer, an amphiphilic GAD65/67 heterodimer, tethered to membranes via the GAD65 subunit and a hydrophilic GAD67 homodimer, which associates with membranes by a distinct mechanism)
Source tissue: nerve (nerve terminal)
Cloning: expression of deletion mutant (rGAD65)C45A/DELTA1-38 and (rGAD65)DELTA1-101, expression in COS-7 cells
Names used: GAD65

Hsu, C.C.; Davis, K.M.; Jin, H.; Foos, T.; Floor, E.; Chen, W.; Tyburski, J.B.; Yang, C.Y.; Schloss, J.V.; Wu, J.Y. Association of L-glutamic acid decarboxylase to the 70-kDa heat shock protein as a potential anchoring mechanism to synaptic vesicles (2000), J. Biol. Chem., 275, 20822-20828.
Organisms: Sus scrofa
Localisation: membrane (the enzyme can become membrane-associated though interactions with a member of the heat shock protein 70 family, heat shock cognate 70, which is then anchored to synaptic vesicles through interactions with an intrinsic synaptic vesicle protein, cysteine string protein); synaptic vesicle
Source tissue: brain
Names used: MGAD (membrane-associated form of L-glutamate decarboxylase)

Davis, K.; Foos, T.; Wu, J.Y.; Schloss, J.V. Oxygen-induced seizures and inhibition of human glutamate decarboxylase and porcine cysteine sulfinic acid decarboxylase by oxygen and nitric oxide (2001), J. Biomed. Sci., 8, 359-364.
Organisms: Homo sapiens
Reaction and mechanism: L-glutamate = 4-aminobutanoate + CO2 (reaction proceeds via radical mechanism)
Substrates and products: L-Glu -> 4-Aminobutanoate + CO2
Inhibitors (-): NO; O2
Ki: 0.29 mM for O2 (pH 7.3, 25°C, GAD67, recombinant enzyme expressed in Escherichia coli); 0.46 mM for O2 (pH 7.3, 25°C, GAD56, recombinant enzyme expressed in Escherichia coli); 0.5 mM for NO (pH 7.3, 25°C, GAD65, recombinant enzyme expressed in Escherichia coli); 0.5 mM for NO (pH 7.3, 25°C, GAD67, recombinant enzyme expressed in Escherichia coli)
Names used: GAD65; GAD67

Tong, J.C.; Mackay, I.R.; Chin, J.; Law, R.H.; Fayad, K.; Rowley, M.J. Enzymatic characterization of a recombinant isoform hybrid of glutamic acid decarboxylase (rGAD67/65) expressed in yeast (2002), J. Biotechnol., 97, 183-190.
Organisms: Homo sapiens
Substrates and products: L-Glu -> 4-Aminobutanoate + CO2
Cofactors: pyridoxal 5'-phosphate (efficient non-covalent binding to the cofactor)
KM: 1.3 mM for L-Glu
Specific activity: 1.37 µmol/min/mg
Variants: a hybrid cDNA is created by fusing a cDNA for amino acids 1-101 of GAD67 to a human cDNA for amino acids 96-585 of GAD65. The recombinant rGAD67/65 protein is expressed in yeast and has equivalent immunoreactivity to mammalian brain GAD with diabetes sera. rGAD67/65 has enzymatic properties similar to that of the mixed isoforms of GAD preparations from mammalian brain
pH optimum: 7.4
Stability: stability is optimal over 3 months, in lyophilized form at 20°C
Storage: -80°C, 3 months. rGAD67/65 is stable
Cloning: a hybrid cDNA is created by fusing a cDNA for amino acids 1-101 of GAD67 to a human cDNA for amino acids 96-585 of GAD65. The recombinant rGAD67/65 protein is expressed in yeast and has equivalent immunoreactivity to mammalian brain GAD with diabetes sera

Buss, K.; Drewke, C.; Lohmann, S.; Piwonska, A.; Leistner, E. Properties and interaction of heterologously expressed glutamate decarboxylase isoenzymes GAD(65kDa) and GAD(67kDa) from human brain with ginkgotoxin and its 5'-phosphate (2001), J. Med. Chem., 44, 3166-3174.
Organisms: Homo sapiens
Substrates and products: L-Glu -> 4-Aminobutanoate + CO2
Cofactors: pyridoxal 5'-phosphate (activity of GST-GAD54, GAD65 and 6*His-GAD65 is nearly zero without exogenous pyridoxal 5'-phosphate. Activity of GST-GAD67 is 20% without exogenous pyridoxal 5'-phosphate. Activity of GAD67 is 32% without exogenous pyridoxal 5'-phosphate. Activity of 6*His-GAD67 is 30% without exogenous pyridoxal 5'-phosphate)
Inhibitors (-): 4'-deoxypyridoxine-5'-phosphate (about 60% inhibition of GAD65 at 3.5 mM, GAD67 is hardly affected); 4'-O-methylpyridoxine-5'-phosphate (decreases activity of GAD65 in unphysiologically high concentrations, about 60% inhibition at 3.5 mM. GAD67 activity is hardly affected)
KM: 1.3 mM for L-Glu (6*His-tagged GAD67, crude extract); 1.3 mM for L-Glu (GAD65 after cleavage with protease factor Xa); 1.4 mM for L-Glu (6*His-tagged GAD65); 1.4 mM for L-Glu (GAD67 after cleavage with protease factor Xa); 2.5 mM for L-Glu (GAD67-GST fusion protein expressed in Escherichia coli); 2.9 mM for L-Glu (GAD65-GST fusion protein expressed in Escherichia coli)
kcat: 0.41 s-1 for L-Glu (GAD65 after cleavage with protease factor Xa); 1.8 s-1 for L-Glu (6*His-tagged GAD65); 1.8 s-1 for L-Glu (GAD65-GST fusion protein expressed in Escherichia coli); 6.2 s-1 for L-Glu (GAD67 after cleavage with protease factor Xa); 7.7 s-1 for L-Glu (GAD67-GST fusion protein expressed in Escherichia coli)
Source tissue: brain
Temperature optimum: 37-42 °C (GAD65-GST fusion protein expressed in Escherichia coli); 39-43 °C (6*His-tagged GAD65); 39-43 °C (GAD65 after cleavage with protease factor Xa); 43-50 °C (6*His-tagged GAD67, crude extract); 43-50 °C (GAD67-GST fusion protein expressed in Escherichia coli); 45-50 °C (GAD67 after cleavage with protease factor Xa)
Cloning: 6*His-tagged isoforms GAD65 and GAD67 expressed in Saccharomyces cerevisiae
Purification: isoform GAD65 and GAD67 expressed in Escherichia coli as fusion protein with glutathione-S-transferase and 6*His-tagged isoforms GAD65 and GAD67 expressed in Saccharomyces cerevisiae

Zanone, M.M.; Catalfamo, E.; Pietropaolo, S.L.; Rabbone, I.; Sacchetti, C.; Cerutti, F.; Trucco, M.; Cavallo-Perin, P. Glutamic acid decarboxylase and ICA512/IA-2 autoantibodies as disease markers and relationship to residual beta-cell function and glycemic control in young type 1 diabetic patients (2003), Metabolism, 52, 25-29.
Organisms: Homo sapiens
Application: medicine positivity for either GAD65 or ICA512/IA-2 Ab is a highly sensitive marker of type 1 diabetes in the pediatric age group

Martin, D.L.; Liu, H.; Martin, S.B.; Wu, S.J. Structural features and regulatory properties of the brain glutamate decarboxylases (2000), Neurochem. Int., 37, 111-119.
Organisms: Rattus norvegicus
Substrates and products: L-Glu -> 4-Aminobutanoate + CO2
Cofactors: pyridoxal 5'-phosphate (although GAD65 and GAD67 interact differently with pyridoxal 5'-phosphate, their cofactor-binding sites contain the same set of nine putative cofactor-binding residues and has the same basic structural fold. Thus the cofactor-binding differences cannot by attributed to fundamental structural differences between the GADs but must result from subtle modifications of the basic cofactor-binding fold)
Source tissue: brain
Subunits: dimer (dimer-forming interactions are mediated mainly by carboxyl-terminal domain)

Drsata, J.; Netopilova, M.; Tolman, V. Stereoisomers of 4-fluoroglutamic acid. Influence on Escherichia coli glutamate decarboxylase (1999), Pharmazie, 54, 713-714.
Organisms: Escherichia coli
Substrates and products: L-Glu -> 4-Aminobutanoate + CO2
Inhibitors (-): D-erythro-4-fluoroglutamate; L-erythro-4-fluoroglutamate
Names used: GAD

Dutyshev, D.I.; Darii, E.L.; Fomenkova, N.P.; Pechik, I.V.; Polyakov, K.M.; Nikonov, S.V.; Andreeva, N.S.; Sukhareva, B.S. Structure of Escherichia coli glutamate decarboxylase (GADalpha) in complex with glutarate at 2.05 A resolution (2005), Acta Crystallogr. Sect. D, 61, 230-235.
Organisms: Escherichia coli
Protein: isozyme GADalpha
Cofactors: pyridoxal 5'-phosphate (forms an aldimine bond with Lys276)
Subunits: dimer (crystallization data)
Crystal structure: isozyme GADalpha in complex with L-glutarate

Lappalainen, J.; Sanacora, G.; Kranzler, H.R.; Malison, R.; Hibbard, E.S.; Price, L.H.; Krystal, J.; Gelernter, J. Mutation screen of the glutamate decarboxylase-67 gene and haplotype association to unipolar depression (2004), Am. J. Med. Genet., 124, 81-86.
Organisms: Homo sapiens
Protein: isoform GAD67, patients diagnosed with major unipolar depression
Application: medicine (mutation screen of isoform GAD67 in patients diagnosed with major unipolar depression shows a significant within-gene linkage disequilibrium. A common genetic variation within the GAD67 gene does not play a major role in predisposition to unipolar depression)

Cotter, P.D.; Ryan, S.; Gahan, C.G.; Hill, C. Presence of GadD1 glutamate decarboxylase in selected Listeria monocytogenes strains is associated with an ability to grow at low pH (2005), Appl. Environ. Microbiol., 71, 2832-2839.
Organisms: Listeria monocytogenes, Listeria monocytogenes LO28
Protein: possessing a GAD system consisting of enzyme plus a glutamate/gamma-aminobutyrate antiporter. Enzyme/transporter pair GAD2/T2 is primarily responsible for surviving severe acid challenge, enzyme GAD1 plays a major role in growth at mildly acidic pH-values [Listeria monocytogenes, Listeria monocytogenes LO28]
Natural substrates and products: enzyme/transporter pair GAD2/T2 is primarily responsible for surviving severe acid challenge, enzyme GAD1 plays a major role in growth at mildly acidic pH-values [Listeria monocytogenes, Listeria monocytogenes LO28]

Wei, J.; Davis, K.M.; Wu, H.; Wu, J.Y. Protein phosphorylation of human brain glutamic acid decarboxylase (GAD)65 and GAD67 and its physiological implications (2004), Biochemistry, 43, 6182-6189.
Organisms: Homo sapiens
Protein: recombinant isoforms GAD65 and GAD67
Post-translational modification: phosphoprotein (isoform GAD65 is activated by phosphorylation, GAD67 is inhibited by phosphorylation. Phosphorylation of GAD67 occurs at T91)
Variants: T91A (abolishes phosphorylation by protein kinase A and subsequent inhibition of enzyme activity); T91D (mimics the inhibiting effect of enzyme phosphorylation); T91E (mimics the inhibiting effect of enzyme phosphorylation)

Park, K.B.; Ji, G.E.; Park, M.S.; Oh, S.H. Expression of rice glutamate decarboxylase in Bifidobacterium longum enhances gamma-aminobutyric acid production (2005), Biotechnol. Lett., 27, 1681-1684.
Organisms: Oryza sativa
Protein: expression in Bifidobacterium longum
Application: synthesis (expression of enzyme in Bifidobacterium longum in medium containing monosodium glutamate, significant increase in production of gamma-aminobutyric acid)

Ricci, L.A.; Grimes, J.M.; Knyshevski, I.; Melloni, R.H. Repeated cocaine exposure during adolescence alters glutamic acid decarboxylase-65 (GAD65) immunoreactivity in hamster brain: correlation with offensive aggression (2005), Brain Res., 1035, 131-138.
Organisms: Mesocricetus auratus
Protein: isoform GAD65
Source tissue: brain (areas implicated in agression control including anterior hypothalamus, medial and central amygdaloid nuclei, lateral septum)
Application: medicine (hamsters treated with low-dose cocaine throughout adolescence show significant differences to control in enzyme immunoreaction in anterior hypothalamus, medial and central amygdaloid nuclei, lateral septum)

Sha, D.; Wei, J.; Wu, H.; Jin, Y.; Wu, J.Y. Molecular cloning, expression, purification, and characterization of shorter forms of human glutamic decarboxylase 67 in an E. coli expression system (2005), Brain Res. Mol. Brain Res., 136, 255-261.
Organisms: Homo sapiens, Sus scrofa
Protein: recombinant isoform GAD67 [Homo sapiens]
Substrates and products: L-glutamate -> 4-aminobutanoate + CO2 [Homo sapiens, Sus scrofa]
Cofactors: pyridoxal 5'-phosphate [Sus scrofa]; pyridoxal 5'-phosphate (Km-value 74 nM, wild-type, 490 nM, mutant with N-terminal deletion of 70 amino acids) [Homo sapiens]
KM: 0.5 mM for L-glutamate (mutant with N-terminal deletion of 90 amino acids, pH 7.2) [Homo sapiens]; 0.69 mM for L-glutamate (mutant with N-terminal deletion of 70 amino acids, pH 7.2) [Homo sapiens]; 0.71 mM for L-glutamate (wild-type, pH 7.2) [Homo sapiens]
Specific activity: 0.039 µmol/min/mg (mutant with N-terminal deletion of 70 amino acids, pH 7.2) [Homo sapiens]; 0.041 µmol/min/mg (mutant with N-terminal deletion of 90 amino acids, pH 7.2) [Homo sapiens]; 0.216 µmol/min/mg (wild-type, pH 7.2) [Homo sapiens]
Source tissue: brain (both full length enzyme and a shorter form with aminoterminal deletion) [Sus scrofa]
Variants: expression and characterization of naturally occurring shorter forms of enzyme. Isoform GAD67 with N-terminal deletion of 70 or 90 amino acids has about 20% of wild-type activity [Homo sapiens]

Oh, S.H.; Choi, W.G.; Lee, I.T.; Yun, S.J. Cloning and characterization of a rice cDNA encoding glutamate decarboxylase (2005), J. Biochem. Mol. Biol., 38, 595-601.
Organisms: Oryza sativa
Protein: GAD (Q5F1L4)
Activators (+): Ca2+ (48% activation, up to 200% activation in presence of both Ca2+ and calmodulin); Calmodulin (42% activation, up to 200% activation in presence of both Ca2+ and calmodulin)
Source tissue: root (mainly in root of seedling grown under phosphorous deprivation conditions); seed (of non-germinated brown rice); seedling (mainly in root of seedling grown under phosphorous deprivation conditions)
Subunits: x * 56000-58000, SDS-PAGE

Jin, H.; Sha, D.; Wei, J.; Davis, K.M.; Wu, H.; Jin, Y.; Wu, J.Y. Effect of apocalmodulin on recombinant human brain glutamic acid decarboxylase (2005), J. Neurochem., 92, 739-748.
Organisms: Homo sapiens
Protein: isoform GAD65 and GAD67
Substrates and products: L-glutamate -> 4-aminobutanoate + CO2
Cofactors: pyridoxal 5'-phosphate (Km-value 70 nM for isoform GAD67, 70 nM for isoform GAD67 in presence of apocalmodulin, 490 nM isoform GAD67, lacking aminoterminal 70 amino acids, 320 nM for isoform GAD67, lacking aminoterminal 70 amino acids, in presence of apocalmodulin)
Activators (+): apocalmodulin (isoform GAD65, up to 60% activation, truncated isoform DAD67, up to 141% activation, no significant activation of GST-GAD67. Activation is due to an increase in affinity for cofactor pyridoxal 5'-phosphate)
KM: 0.67 mM for L-glutamate (isoform GAD67, lacking aminoterminal 70 amino acids, presence of apocalmodulin); 0.69 mM for L-glutamate (isoform GAD67, lacking aminoterminal 70 amino acids); 0.69 mM for L-glutamate (isoform GAD67, presence of apocalmodulin); 0.71 mM for L-glutamate (isoform GAD67)
Subunits: both isoform GAD65 and GAD67 in vivo build up a protein complex with apocalmodulin

Battaglioli, G.; Liu, H.; Hauer, C.R.; Martin, D.L. Glutamate decarboxylase: loss of N-terminal segment does not affect homodimerization and determination of the oxidation state of cysteine residues (2005), Neurochem. Res., 30, 989-1001.
Organisms: Rattus norvegicus
Protein: isoforms GAD65 and GAD67, expression in Sf9/baculovirus system
Substrates and products: L-glutamate -> 4-aminobutanoate + CO2
KM: 0.18 mM for L-glutamate (isoform GAD67, treated with trypsin, which also increases vmax value by 31%); 0.3 mM for L-glutamate (isoform GAD67); 1.33 mM for L-glutamate (isoform GAD65, treated with trypsin, which also increases vmax value by 33%); 1.44 mM for L-glutamate (isoform GAD65)
Subunits: N-terminal segments of both GAD65 and GAD67 are exposed and flexible

Ma, S.; Huang, Y.; Yin, Z.; Menassa, R.; Brandle, J.E.; Jevnikar, A.M. Induction of oral tolerance to prevent diabetes with transgenic plants requires glutamic acid decarboxylase (GAD) and IL-4 (2004), Proc. Natl. Acad. Sci. USA, 101, 5680-5685.
Organisms: Homo sapiens
Protein: coexpression with murine IL-4 in tobacco
Application: medicine (enzyme plus murine IL-4 expressed in tobacco and fed to nonobese diabetic mice protects from diabetes. Feeding enhances levels of IgG1 anti-enzyme antibodies, increases splenocyte IL-4/IFN-gamma cytokine responses and produces protective regulatory T-cells)

Wang, F.Y.; Watanabe, M.; Zhu, R.M.; Maemura, K. Characteristic expression of gamma-aminobutyric acid and glutamate decarboxylase in rat jejunum and its relation to differentiation of epithelial cells (2004), World J. Gastroenterol., 10, 3608-3611.
Organisms: Rattus norvegicus
Protein: isoforms GAD65 and GAD67
Source tissue: jejunum (isoform GAD65, mainly in middle and upper portions of villi, GAD65 is not found in goblet cells, and GAD67 is not detected in jejunum at all)

Martyniuk, C.J.; Awad, R.; Hurley, R.; Finger, T.E.; Trudeau, V.L. Glutamic acid decarboxylase 65, 67, and GABA-transaminase mRNA expression and total enzyme activity in the goldfish (Carassius auratus) brain (2007), Brain Res., 1147, 154-166.
Organisms: Carassius auratus
Source tissue: brain (enzyme transcripts are detected largely in medial and ventral regions of telencephalon, nucleus preopticus, nucelus recessus lateralis of the hypothalamus, and Purkinje cell layer of the cerebellum. GABA-transamainase activity is significanlty higher than total glutamic acid decarboxylase activity in the brain); nucleus preopticus; nucleus recessus lateralis (of the hypothalamus, isoform GAD65 is significantly more abundant than isoform GAD67); Purkinje cell; telencephalon

Martyniuk, C.J.; Chang, J.P.; Trudeau, V.L. The effects of GABA agonists on glutamic acid decarboxylase, GABA-transaminase, activin, salmon gonadotrophin-releasing hormone and tyrosine hydroxylase mRNA in the goldfish (Carassius auratus) neuroendocrine brain (2007), J. Neuroendocrinol., 19, 390-396.
Organisms: Carassius auratus
Source tissue: brain; hypothalamus (intraperitoneal treatment with gamma-aminobutanaote B agonist baclofen reduces mRNA levels of isoform GAD67 approximately 2fold and gamma-aminobutanaote transaminase approximately 2fold); telencephalon (intraperitoneal treatment with gamma-aminobutanaote A agonist muscimol decreases mRNA of isoform GAD65 approximately 10fold, gamma-aminobutanaote transaminase approximately 15fold and tyrosine hydroxylase approximately 3fold)
Application: medicine (injection of gamma-aminobutanoate agonists baclofen and muscimol increases luteinising hormone in serum after 6 h. Intraperitoneal treatment with gamma-aminobutanaote A agonist muscimol decreases mRNA of isoform GAD65 approximately 10fold, gamma-aminobutanaote transaminase approximately 15fold and tyrosine hydroxylase approximately 3fold in telencephalon. Intraperitoneal treatment with gamma-aminobutanaote B agonist baclofen reduces mRNA levels of isoform GAD67 approximately 2fold and gamma-aminobutanaote transaminase approximately 2fold in hypothalamus)

Liu, C.P. Glutamic acid decarboxylase-specific CD4+ regulatory T cells (2006), Ann. N. Y. Acad. Sci., 1079, 161-170.
Organisms: Mus musculus
Application: medicine (glutamic acid specific T-cells play a key role in type I diabetes. Isolation of several populations of glutamic acid decarboxylase peptide-specific T-cells from diabetes-prone non-obese and diabetes-resistant mice. The repertoire of T cells specific for these peptides is biased toward Tr cells that inhibit diabetes rather than toward pathogenic T cells that induce diabetes)

Zik, M.; Fridmann-Sirkis, Y.; Fromm, H. C-terminal residues of plant glutamate decarboxylase are required for oligomerization of a high-molecular weight complex and for activation by calcium/calmodulin (2006), Biochim. Biophys. Acta, 1764, 872-876.
Organisms: Petunia sp.
Activators (+): Ca2+ (24fold activation of wild-type in presence of both Ca2+ and calmodulin. For mutant lacking 19 amino acids at N-terminus, 12.9fold activation. Mutant lacking 9 amino acids at C-terminus, complete loss of activation); Calmodulin (24fold activation of wild-type in presence of both Ca2+ and calmodulin. For mutant lacking 19 amino acids at N-terminus, 12.9fold activation. Mutant lacking 9 amino acids at C-terminus, complete loss of activation)
Variants: DELTAC9 (9 amino acid C-terminal deletion mutant, no formation of complexes larger than 340 kDa, no activation by Ca2+/calmodulin. The ability to bind calmodulin in the presence of Ca2+ is retained, and mutant may be purified by calmodulin affinity chroamtography. 12% of wild-type activity at pH 5.8); DELTAN18 (18 amino acid N-terminal deletion mutant, activation by Ca2+/calmodulin is reduced by about 50%. 40% of wild-type activity at pH 5.8)
Subunits: oligomer (x * 58000, SDS-PAGE of full-length enzyme)
Molecular weight: 58000 Da (x * 58000, SDS-PAGE of full-length enzyme); 300000 Da (gel filtration, absence of Ca2+/calmodulin); 580000 Da (gel filtration, absence of Ca2+/calmodulin); 680000 Da (gel filtration, presence of Ca2+/calmodulin)
Cloning: expression in Escherichia coli

Park, K.B.; Oh, S.H. Enhancement of gamma-aminobutyric acid production in Chungkukjang by applying a Bacillus subtilis strain expressing glutamate decarboxylase from Lactobacillus brevis (2006), Biotechnol. Lett., 28, 1459-1463.
Organisms: Levilactobacillus brevis
Cloning: expression in Bacillus subtilis
Application: nutrition (use of Bacillus subtilis strain expressing L-glutamate decarboxylase from Lactobacillus brevis for preparation of Korean fermented soybean product Chungkukjang results in significantly higher levels of gamma-aminobutanoate in products)

Wu, H.; Jin, Y.; Buddhala, C.; Osterhaus, G.; Cohen, E.; Jin, H.; Wei, J.; Davis, K.; Obata, K.; Wu, J.Y. Role of glutamate decarboxylase (GAD) isoform, GAD65, in GABA synthesis and transport into synaptic vesicles - Evidence from GAD65-knockout mice studies (2007), Brain Res., 1154, 80-83.
Organisms: Mus musculus
Natural substrates and products: isoform GAD65 plays a major role in gamma-aminobutanoate transmission in normal physiological condition. Isoform GAD67 can serve this role under some pathological conditions
Variants: isoform GAD65 knock-out mice show upregulated level of vesicular gamma-aminobutanoate transporter, and no change in the synaptic vesicles-associated isoform GAD67. In mutant mice, synaptic vesicles transport cytosolic gamma-aminobutanoate much more efficiently than wild-type

Sardana, R.K.; Awad, R.; Arnason, J.T.; Trudeau, V.L. Expression of recombinant goldfish glutamic acid decarboxylase 65 and evidence for differential pH and PLP responsiveness compared to the human enzyme (2006), Comp. Biochem. Physiol. B, 144B, 94-100.
Organisms: Carassius auratus, Homo sapiens
Protein: isoform GAD65, comparison with human isoform GAD65 [Carassius auratus]; isoform GAD65, comparison with goldfish isoform GAD65 [Homo sapiens]
Cofactors: pyridoxal 5'-phosphate (20% activity in absence) [Carassius auratus]; pyridoxal 5'-phosphate (no detectable activity in absence) [Homo sapiens]
pH optimum: 7-7.5 (broad) [Homo sapiens]; 8 (sharp) [Carassius auratus]
Cloning: expression as glutathione S-transferase-fusion protein [Homo sapiens]; expression as maltose binding protein-fusion protein [Carassius auratus]

Zhang, H.; Yao, H.; Chen, F.; Wang, X. Purification and characterization of glutamate decarboxylase from rice germ (2006), Food Chem., 101, 1670-1676.
Organisms: Oryza sativa
Substrates and products: L-glutamate -> 4-aminobutanoate + CO2
Cofactors: pyridoxal 5'-phosphate (Km value 0.0017 mM)
Activators (+): CaCl2 (0.5 mM, pH 5.6, 45% increase in activity)
Inhibitors (-): AgNO3 (1 mM, 68% residual activity); HgCl2 (1 mM, 31.5% residual activity); KI (1 mM, 55% residual activity)
KM: 32.3 mM for L-glutamate (pH 5.6, 40°C)
Specific activity: 223.4 µmol/min/mg (pH 5.6, 40°C)
Source tissue: germ
Subunits: dimer (2 * 40000, SDS-PAGE)
Molecular weight: 40000 Da (2 * 40000, SDS-PAGE); 78000 Da (gel filtration)
pH optimum: 5.5-5.8
pH range: 4 (40% residual activity); 9 (20% residual activity)
Temperature optimum: 40 °C
Temperature range: 60 °C (13% residual activity)
pH stability: 4.5-8
Thermal stability: 50 °C (fairly unstable above)
Purification: from rice germ

Zhang, H.; Yao, H.; Chen, F.; Wang, X. Some molecular properties of glutamate decarboxylase from rice germ (2007), Food Chem., 105, 65-71.
Organisms: Oryza sativa
Cofactors: pyridoxal 5'-phosphate (slight conformational change upon binding to apo-enzyme)
Source tissue: germ
Crystal structure: UV/Vis spectra show a strong peak for holo-enzyme at 308 nm and a weak peak at 336 nm. Apo-enzyme has a 20% increase in fluorescence emission at 308 nm. Holo-enzyme shows a greater beta-sheet content than apo-enzyme, but both have a similar alpha-helix content
Purification: from rice germ

Matsukawa, S.; Ueno, H. Expression of glutamate decarboxylase isoform, GAD65, in human mononuclear leucocytes: a possible implication of C-terminal end deletion by Western blot and RT PCR study (2007), J. Biochem., 142, 633-638.
Organisms: Homo sapiens
Source tissue: leukocyte mononuclear leukocyte, isoform GAD65 is expressed with its C-terminal end truncated
Organism: isoform GAD65

Akama, K.; Takaiwa, F. C-terminal extension of rice glutamate decarboxylase (OsGAD2) functions as an autoinhibitory domain and overexpression of a truncated mutant results in the accumulation of extremely high levels of GABA in plant cells (2007), J. Exp. Bot., 58, 2699-2707.
Organisms: Oryza sativa
Protein: GAD (Q9AR41) (isoform GAD2)
Substrates and products: L-glutamate -> 4-aminobutanoate + CO2
Specific activity: 15 µmol/min/mg (wild-type, pH 7.0, 30°C, absence of Ca2+/calmodulin); 17.3 µmol/min/mg (wild-type, pH 7.0, 30°C, presence of Ca2+/calmodulin); 197 µmol/min/mg (wild-type, pH 6.0, 30°C, presence of Ca2+/calmodulin); 199 µmol/min/mg (wild-type, pH 6.0, 30°C, absence of Ca2+/calmodulin); 605 µmol/min/mg (mutant lacking 31 C-terminal amino acids, pH 7.0, 30°C, presence of Ca2+/calmodulin); 641 µmol/min/mg (mutant lacking 31 C-terminal amino acids, pH 7.0, 30°C, absence of Ca2+/calmodulin); 685 µmol/min/mg (wild-type, pH 5.0, 30°C, absence of Ca2+/calmodulin); 710 µmol/min/mg (wild-type, pH 5.0, 30°C, presence of Ca2+/calmodulin); 2719 µmol/min/mg (mutant lacking 31 C-terminal amino acids, pH 6.0, 30°C, presence of Ca2+/calmodulin); 2775 µmol/min/mg (mutant lacking 31 C-terminal amino acids, pH 6.0, 30°C, absence of Ca2+/calmodulin); 4670 µmol/min/mg (mutant lacking 31 C-terminal amino acids, pH 5.0, 30°C, absence of Ca2+/calmodulin); 4850 µmol/min/mg (mutant lacking 31 C-terminal amino acids, pH 5.0, 30°C, presence of Ca2+/calmodulin)
Variants: mutant lacking 31 amino acids at C-terminal extension shows 40fold higher activity than wild-type at physiological pH value. Rice plants overexpressing the mutant enzyme have aberrant phenotypes such as dwarfism, etiolated leaves, and sterility
Subunits: the C-terminal extension of enzyme plays a role as a strong autoinhibitory domain. Truncation causes the enzyme to act constitutively, with higher activity than wild-type both in vitro and in vivo

Matthews, C.C.; Zielke, H.R.; Fishman, P.S.; Remington, M.P.; Bowen, T.G. Glutamate decarboxylase protects neurons against excitotoxic injury (2007), J. Neurosci. Res., 85, 855-859.
Organisms: Escherichia coli
Substrates and products: L-glutamate -> 4-aminobutanoate + CO2
Specific activity: 71-86 µmol/min/mg
Subunits: x * 52500, SDS-PAGE, x * 52000, calculated
Molecular weight: 52000 Da (x * 52500, SDS-PAGE, x * 52000, calculated); 52500 Da (x * 52500, SDS-PAGE, x * 52000, calculated)
Storage: -20°C, stable for several months without loss of activity
Application: medicine (incubation of rat hippocampal slices with the potassium channel antagonis tetraethyl ammonium results in widespread excitotoxic death of pyramidal and granule cell neurons. Treatment with bacterial enzyme significantly reduces excitotoxicity induced by tetraethyl ammonium without showing neurotoxicity. Targeting of enzyme to the interior of synaptic vesicles may enhance its potency as a neuroprotectant)

Fenalti, G.; Law, R.H.; Buckle, A.M.; Langendorf, C.; Tuck, K.; Rosado, C.J.; Faux, N.G.; Mahmood, K.; Hampe, C.S.; Banga, J.P.; Wilce, M.; Schmidberger, J.; Rossjohn, J.; El-Kabbani, O.; Pike, R.N.; Smith, A.I.; Mackay, I.R.; Rowley, M.J.; Whisstock, J.C. GABA production by glutamic acid decarboxylase is regulated by a dynamic catalytic loop (2007), Nat. Struct. Mol. Biol., 14, 280-286.
Organisms: Homo sapiens
Substrates and products: isoform GAD65 undergoes a side reaction yielding pyridoxamine 5-phosphate, succinic semialdehyde and inactive apo enzyme
Cofactors: pyridoxal 5'-phosphate
Variants: crystallization data of N-terminally truncated isoform GAD67, expressing amino acids 90-594, catalytically active, and of N-terminally truncated isoform GAD65 expressing amino acids 84-585
Crystal structure: N-terminally truncated mutants of both isoform GAD65 and GAD67. GAD67 shows a thethered loop covering the active site, providing a catalytic environment that sustains 4-aminobutanoate production. In isoform GAD65, the same catalytic loop is inherently mobile promoting a side reaction that results in cofactor release and enzyme autoinactivation
Cloning: expression in Sacchaormyces cerevisiae, His-tag

Fisher, R.S. Co-localization of glutamic acid decarboxylase and phosphate-activated glutaminase in neurons of lateral reticular nucleus in feline thalamus (2007), Neurochem. Res., 32, 177-186.
Organisms: Felis catus
Localisation: mitochondrion (external surface of mitochondrion)
Source tissue: neuron (in lateral reticular nucleus of thalamus, co-localization of glutamate decarboxylase and phosphate-activiated glutaminase within most neuronal cell bodies); thalamus (lateral reticular nucleus of thalamus, co-localization of glutamate decarboxylase and phosphate-activiated glutaminase within most neuronal cell bodies)

Freichel, C.; Potschka, H.; Ebert, U.; Brandt, C.; Loescher, W. Acute changes in the neuronal expression of GABA and glutamate decarboxylase isoforms in the rat piriform cortex following status epilepticus (2006), Neuroscience, 141, 2177-2194.
Organisms: Rattus norvegicus
Source tissue: piriform cortex (part of olfactory cortex)
Application: medicine (eight hours following kainate- or pilocarpine-induced seizure of piriform cortex, severe neuronal damage is observed accompanied by significant decreases in enzyme protein. In layer II of the central pirifiorm cortex, significant increase in isoforms GAD65 and GAD67 mRNA is determined)

Park, J.S.; Han, K.Y.; Lee, J.H.; Song, J.A.; Ahn, K.Y.; Seo, H.S.; Sim, S.J.; Kim, S.W.; Lee, J. Solubility enhancement of aggregation-prone heterologous proteins by fusion expression using stress-responsive Escherichia coli protein, RpoS (2008), BMC Biotechnol., 8, 15.
Organisms: Homo sapiens
Source tissue: cell culture
Stability: using RNA polymerase sigma factor (RpoS) or glutathione transferase as fusion expression partners, the solubility of the enzyme significantly increases.
Cloning: Expression of aggregation-prone deletion mutant protein (amino acids 448-585) using RNA polymerase sigma factor (RpoS) or glutathione S-transferase as fusion partners in Escherichia coli strain BL21 (DE3).
Names used: glutamate decarboxylase

Wegner, N.; Wait, R.; Venables, P.J. Evolutionarily conserved antigens in autoimmune disease: Implications for an infective aetiology (2008), Int. J. Biochem. Cell Biol., 41, 390-397.
Organisms: Homo sapiens
Names used: glutamate decarboxylase

Villalba, A.; Iacono, R.F.; Valdez, S.N.; Poskus, E. Detection and immunochemical characterization of glutamic acid decarboxylase autoantibodies in patients with autoimmune diabetes mellitus (2008), Autoimmunity, 41, 143-153.
Organisms: Homo sapiens
Protein: type 1 diabetes mellitus patients
Localisation: extracellular; membrane (targeting of the processed enzyme)
Source tissue: serum
Post-translational modification: the enzyme undergoes posttranslational processing
Cloning: expression of labeled GAD65 in CHO cells
Names used: GAD65; Glutamic acid decarboxylase